Possible Homo sapiens genes, matched automatically to the figure's text: BAD, BAX, BCL2, TIGAR, USP10, MTOR, USP13, ATG13, ULK1, BECN1

Caption: Illustration showing presumed mechanisms mediating suberoylanilide hydroxamic acid (SAHA)-induced autophagy. (A) Acetylated cytoplasmic p53 protein that escapes deacetylating activity by applying HDACi (histone deacetylase inhibitor) preferentially induces apoptotic cell death by direct interaction with the Bcl-2 family of pro-apoptotic proteins. Concurrently, cytoplasmic p53 protein inhibits autophagic cell death by inducing Beclin-1 degradation via the ubiquitin-specific peptidases USP10 and USP13 and/or inhibiting the AMPK-mTOR-ULK1 signaling pathway. It is unclear whether the canonical pathway is mediated by direct p53/FIP200 interaction or whether this represents an extra pathway. TP53-induced glycolysis and apoptosis regulator (TIGAR) inhibits autophagy by downregulation of glycolysis and a suppression of ROS formation. The p53 family members p63/p73 possibly also possess transcription-independent inhibitory functions for autophagy (dashed line). (B) Mutant p53 (p53Mut) protein reverses the situation and predominantly activates autophagy due to its inability to inhibit autophagy or stimulate apoptosis. Fork symbols: inhibition by indicated proteins. Arrow lines: activation or interaction with indicated proteins. Double arrow: major pathway activity. For abbreviations, see .
Paper: p53-Mediated Molecular Control of Autophagy in Tumor Cells. Maria Mrakovcic, et al. Biomolecules. 2018 Jun;8(2):14. PMC6022997, Figure 3
Pathway figure: Illustration showing presumed mechanisms mediating suberoylanilide hydroxamic acid (SAHA)-induced autophagy
